Reactions of EC class 3.1.4 outside named pathways (BKMS-react)

- glycerol-1,2-cyclic-phosphate 2-phosphodiesterase (EC 3.1.4.42): glycerol 1,2-cyclic phosphate + H2O = glycerol 1-phosphate
   note: natural substrates
   ids: KEGG R02648; MetaCyc 3.1.4.42-RXN; BRENDA BR10695
- glycerophosphocholine phosphodiesterase (EC 3.1.4.2); glycerophosphoinositol glycerophosphodiesterase (EC 3.1.4.44); glycerophosphodiester phosphodiesterase (EC 3.1.4.46): 1-(sn-glycero-3-phospho)-1D-myo-inositol + H2O = myo-inositol + sn-glycerol 3-phosphate
   note: natural substrates
   ids: KEGG R01193; MetaCyc 3.1.4.44-RXN; SABIO-RK 1430; BRENDA BR10697,BS429399
- glycerophosphocholine phosphodiesterase (EC 3.1.4.2); phospholipase C (EC 3.1.4.3); glycerophosphocholine cholinephosphodiesterase (EC 3.1.4.38): sn-glycero-3-phosphocholine + H2O = glycerol + phosphocholine
   note: natural substrates
   ids: KEGG R02591; MetaCyc 3.1.4.38-RXN; SABIO-RK 2497; BRENDA BR11753
- 2',3'-cyclic-nucleotide 3'-phosphodiesterase (EC 3.1.4.37): nucleoside 2',3'-cyclic phosphate + H2O = nucleoside 2'-phosphate
   note: natural substrates, nucleotide
   ids: KEGG R03422; MetaCyc 3.1.4.37-RXN; BRENDA BR15960
- CMP-N-acylneuraminate phosphodiesterase (EC 3.1.4.40): CMP-N-acylneuraminate + H2O = CMP + N-acylneuraminate
   note: natural substrates, generic
   ids: KEGG R02598; MetaCyc 3.1.4.40-RXN; BRENDA BR15962
- alkylglycerophosphoethanolamine phosphodiesterase (EC 3.1.4.39): 1-alkyl-sn-glycero-3-phosphoethanolamine + H2O = 1-alkyl-sn-glycerol 3-phosphate + ethanolamine
   note: natural substrates, generic
   ids: KEGG R04362; MetaCyc 3.1.4.39-RXN; BRENDA BR22651
- phosphoinositide phospholipase C (EC 3.1.4.11): 1-phosphatidyl-1D-myo-inositol = 1D-myo-inositol 1,2-cyclic phosphate + 1,2-diacyl-sn-glycerol
   note: natural substrates, generic
   ids: KEGG R03364; MetaCyc 3.1.4.10-RXN; BRENDA BR29126,BS186648
- glycerophosphoinositol inositolphosphodiesterase (EC 3.1.4.43): 1-(sn-glycero-3-phospho)-1D-myo-inositol + H2O = glycerol + 1D-myo-inositol 1-phosphate
   note: natural substrates
   ids: KEGG R03331; MetaCyc 3.1.4.43-RXN; SABIO-RK 3141; BRENDA BR29500
- dolichylphosphate-mannose phosphodiesterase (EC 3.1.4.49): dolichyl beta-D-mannosyl phosphate + H2O = dolichyl phosphate + D-mannose
   note: natural substrates, polymer
   ids: KEGG R01328; MetaCyc 3.1.4.49-RXN; BRENDA BR48169
- glycosylphosphatidylinositol phospholipase D (EC 3.1.4.50): 6-(alpha-D-glucosaminyl)-1-phosphatidyl-1D-myo-inositol + H2O = 6-(alpha-D-glucosaminyl)-1D-myo-inositol + 3-sn-phosphatidate
   note: natural substrates, generic
   ids: KEGG R07398; MetaCyc GLYCOPROTEIN-PHOSPHOLIPASE-D-RXN; BRENDA BR48170
- cyclic-guanylate-specific phosphodiesterase (EC 3.1.4.52); cyclic-di-AMP phosphodiesterase (EC 3.1.4.59): cyclic di-3',5'-guanylate + H2O = 5'-phosphoguanylyl(3'->5')guanosine
   note: natural substrates
   ids: KEGG R08991; MetaCyc RXN0-4181; SABIO-RK 12889; BRENDA BR48864
- sphingomyelin phosphodiesterase (EC 3.1.4.12): CDP-choline + H2O = CMP + phosphocholine
   note: natural substrates
   ids: MetaCyc RXN-9614; SABIO-RK 12117; BRENDA BR48968
- phospholipase D (EC 3.1.4.4); N-acetylphosphatidylethanolamine-hydrolysing phospholipase D (EC 3.1.4.54): N-acylphosphatidylethanolamine + H2O = N-acylethanolamine + a 1,2-diacylglycerol 3-phosphate
   note: natural substrates, generic
   ids: MetaCyc RXN-12116; BRENDA BR49488
- 2',3'-cyclic-nucleotide 2'-phosphodiesterase (EC 3.1.4.16): H2O + RNA terminal-2',3'-cyclic-phosphate <=> RNA 3'-terminal-phosphate
   note: natural substrates
   ids: MetaCyc RXN-17911,RXN-19927,RXN-19931,RXN-19935,RXN-19937; SABIO-RK 12223; BRENDA BR52599,BR52602
- cyclic 2,3-diphosphoglycerate hydrolase (EC 3.1.4.61): Cyclic 2,3-bisphospho-D-glycerate + H2O <=> 2,3-Bisphosphoglycerate
   note: natural substrates
   ids: MetaCyc RXN-20988; BRENDA BR53244
- phosphodiesterase I (EC 3.1.4.1); 2',3'-cyclic-nucleotide 2'-phosphodiesterase (EC 3.1.4.16); 3',5'-cyclic-nucleotide phosphodiesterase (EC 3.1.4.17); alkylglycerophosphoethanolamine phosphodiesterase (EC 3.1.4.39); phospholipase D (EC 3.1.4.4); glycerophosphodiester phosphodiesterase (EC 3.1.4.46); 7,8-dihydroneopterin 2',3'-cyclic phosphate phosphodiesterase (EC 3.1.4.56): bis(p-nitrophenyl)phosphate + H2O = p-nitrophenol + p-nitrophenylphosphate
   note: natural substrates
   ids: MetaCyc RXN0-1261; SABIO-RK 6769; BRENDA BS165380
- glycerophosphocholine phosphodiesterase (EC 3.1.4.2); glycerophosphodiester phosphodiesterase (EC 3.1.4.46): glycerophosphoglycerol + H2O = sn-glycerol 3-phosphate + glycerol
   note: natural substrates
   ids: MetaCyc RXN-14073; SABIO-RK 13035,13140; BRENDA BS360972
- glycerophosphocholine phosphodiesterase (EC 3.1.4.2); glycerophosphodiester phosphodiesterase (EC 3.1.4.46): glycerophosphoserine + H2O = L-serine + glycerol 3-phosphate
   note: natural substrates
   ids: MetaCyc RXN-14136; SABIO-RK 13141; BRENDA BS364643,BS430710
- 2',3'-cyclic-nucleotide 3'-phosphodiesterase (EC 3.1.4.37): cyclic 2',3'-AMP + H2O = 2'-AMP
   note: natural substrates
   ids: MetaCyc RXN-12057; SABIO-RK 12073; BRENDA BS364656
- 2',3'-cyclic-nucleotide 3'-phosphodiesterase (EC 3.1.4.37): cyclic 2',3'-GMP + H2O = 2'-GMP
   note: The brain enzyme acts on 2',3'-cyclic AMP more rapidly than on the UMP or CMP derivatives. An enzyme from liver acts on 2',3'-cyclic CMP more rapidly than on the purine derivatives; it also hydrolyses the corresponding 3',5'-cyclic phosphates, but more slowly. This latter enzyme has been called cyclic-CMP phosphodiesterase.; natural substrates
   ids: MetaCyc RXN-12058; SABIO-RK 12074; BRENDA BS364657
- 2',3'-cyclic-nucleotide 3'-phosphodiesterase (EC 3.1.4.37): cyclic 2',3'-CMP + H2O = 2'-CMP
   note: The brain enzyme acts on 2',3'-cyclic AMP more rapidly than on the UMP or CMP derivatives. An enzyme from liver acts on 2',3'-cyclic CMP more rapidly than on the purine derivatives; it also hydrolyses the corresponding 3',5'-cyclic phosphates, but more slowly. This latter enzyme has been called cyclic-CMP phosphodiesterase.; natural substrates
   ids: MetaCyc RXN-12059; SABIO-RK 12075; BRENDA BS364658
- N-acetylphosphatidylethanolamine-hydrolysing phospholipase D (EC 3.1.4.54): N-oleoylphosphatidylethanolamine + H2O = N-oleoylethanolamine + phosphatidate
   note: natural substrates, generic
   ids: MetaCyc RXN-20517; BRENDA BS412546
- N-acetylphosphatidylethanolamine-hydrolysing phospholipase D (EC 3.1.4.54): N-stearoylphosphatidylethanolamine + H2O = N-stearoylethanolamine + phosphatidate
   note: natural substrates, generic
   ids: MetaCyc RXN-20515; BRENDA BS412560
- glycerophosphoinositol inositolphosphodiesterase (EC 3.1.4.43): D-myo-inositol 1,2-cyclic phosphate + H2O = 1D-myo-inositol 1-phosphate + H+
   note: natural substrates
   ids: KEGG R03333; MetaCyc 3.1.4.36-RXN; SABIO-RK 3143; BRENDA BS423266
- phosphoinositide phospholipase C (EC 3.1.4.11): 1-phosphatidyl-1D-myo-inositol 4-phosphate + H2O = 1D-myo-inositol 1,4-bisphosphate + diacylglycerol
   note: natural substrates, generic
   ids: MetaCyc RXN-13334; BRENDA BS446020
- 2',3'-cyclic-nucleotide 2'-phosphodiesterase (EC 3.1.4.16); 2',3'-cyclic-nucleotide 3'-phosphodiesterase (EC 3.1.4.37): 2'-AMP + H2O = adenosine + phosphate
   note: natural substrates
   ids: MetaCyc RXN-14513; SABIO-RK 10734; BRENDA BS64619
- 2',3'-cyclic-nucleotide 3'-phosphodiesterase (EC 3.1.4.37): 2',3'-cUMP + H2O = 2'-UMP
   note: The brain enzyme acts on 2',3'-cyclic AMP more rapidly than on the UMP or CMP derivatives. An enzyme from liver acts on 2',3'-cyclic CMP more rapidly than on the purine derivatives; it also hydrolyses the corresponding 3',5'-cyclic phosphates, but more slowly. This latter enzyme has been called cyclic-CMP phosphodiesterase.; natural substrates
   ids: MetaCyc RXN-12060; SABIO-RK 12076; BRENDA BS93694
- 2',3'-cyclic-nucleotide 2'-phosphodiesterase (EC 3.1.4.16): nucleoside 2',3'-cyclic phosphate + H2O = nucleoside 3'-phosphate
   note: natural substrates, nucleotide
   ids: KEGG R03423; BRENDA BR15955
- 3',5'-cyclic-nucleotide phosphodiesterase (EC 3.1.4.17): nucleoside 3',5'-cyclic phosphate + H2O = nucleoside 5'-phosphate
   note: natural substrates, nucleotide
   ids: KEGG R03259; BRENDA BR15956
- N-acetylglucosamine-1-phosphodiester alpha-N-acetylglucosaminidase (EC 3.1.4.45): glycoprotein N-acetyl-D-glucosaminyl-phospho-D-mannose + H2O = N-acetyl-D-glucosamine + glycoprotein phospho-D-mannose
   note: natural substrates, protein
   ids: KEGG R04373; BRENDA BR15964
- glucose-1-phospho-D-mannosylglycoprotein phosphodiesterase (EC 3.1.4.51): 6-(D-glucose-1-phospho)-D-mannosylglycoprotein + H2O = alpha-D-glucose 1-phosphate + D-mannosylglycoprotein
   note: natural substrates, protein
   ids: KEGG R04180; BRENDA BR48171
- cyclic-di-AMP phosphodiesterase (EC 3.1.4.59): cyclic di-3',5'-adenylate + H2O = 5'-O-phosphonoadenylyl-(3'->5')-adenosine
   note: natural substrates
   ids: MetaCyc RXN-19814; BRENDA BR52696
- pApA phosphodiesterase (EC 3.1.4.60): 5'-O-phosphonoadenylyl-(3'->5')-adenosine + H2O = 2 AMP
   note: natural substrates
   ids: MetaCyc RXN-19815; BRENDA BR52697
- RNA 2',3'-cyclic 3'-phosphodiesterase (EC 3.1.4.58): RNA terminal-2',3'-cyclic-phosphate + H2O <=> RNA 2'-terminal-phosphate
   note: natural substrates, nucleotide
   ids: MetaCyc RXN-15952
- glycosylphosphatidylinositol phospholipase D (EC 3.1.4.50): Glycoprotein phosphatidylinositol + H2O <=> Phosphatidate + Glycoprotein inositol
   note: natural substrates, protein
   ids: KEGG R04149
- phosphodiesterase I (EC 3.1.4.1): double-stranded oligonucleotide + H2O = double-stranded oligonucleotide + nucleoside 5'-monophosphate
   note: natural substrates, generic, polymer, nucleotide
   ids: MetaCyc 3.1.4.1-RXN
- serine-ethanolaminephosphate phosphodiesterase (EC 3.1.4.13): serine phosphoethanolamine + H2O = O-phosphoethanolamine + D-or-L-serine + H+
   note: natural substrates
   ids: MetaCyc 3.1.4.13-RXN
- 3',5'-cyclic-nucleotide phosphodiesterase (EC 3.1.4.17): nucleoside cyclic 3,5'-monophosphate + H2O = nucleoside 5'-monophosphate + H+
   note: natural substrates, nucleotide
   ids: MetaCyc 3.1.4.17-RXN
- N-acetylglucosamine-1-phosphodiester alpha-N-acetylglucosaminidase (EC 3.1.4.45): alpha-D-GlcNAc-(phospho)-6-alpha-D-Man-(1rarr2)-alpha-D-Man-(1rarr2)-alpha-D-Man-(1rarr3)-[alpha-D-Man-(1rarr2)-alpha-D-Man-(1rarr3)-[alpha-D-Man-(1rarr6)]-alpha-D-Man-(1rarr6)]-beta-D-Man-(1rarr4)-beta-D-GlcNAc-(1rarr4)-alpha-D-GlcNAc-L-asparaginyl-[lysosomal protein] + H2O = 3-phospho-alpha-D-Man-(1rarr2)-alpha-D-Man-(1rarr2)-alpha-D-Man-(1rarr3)-[alpha-D-Man-(1rarr2)-alpha-D-Man-(1rarr3)-[alpha-D-Man-(1rarr6)]-alpha-D-Man-(1rarr6)]-beta-D-Man-(1rarr4)-beta-D-GlcNAc-(1rarr4)-alpha-D-GlcNAc-L-asparaginyl-[lysosomal protein] + N-acetyl-beta-D-glucosamine + H+
   note: natural substrates, protein
   ids: MetaCyc 3.1.4.45-RXN
- glucose-1-phospho-D-mannosylglycoprotein phosphodiesterase (EC 3.1.4.51): 6-(D-glucose-1-phospho)-D-mannosyl-[protein] + H2O = H+ + alpha-D-glucopyranose 1-phosphate + beta-D-mannosyl-[protein]
   note: natural substrates, protein
   ids: MetaCyc 3.1.4.51-RXN
- 2',3'-cyclic-nucleotide 2'-phosphodiesterase (EC 3.1.4.16): ribonucleoside 2,3'-cyclic phosphate + H2O = ribonucleoside 3'-phosphate + H+
   note: natural substrates, nucleotide
   ids: MetaCyc CYCPHOSDIESTER-RXN
- phospholipase C (EC 3.1.4.3): plasmenylcholine + H2O = 2-acyl-1-Z-alk-1-enyl-sn-glycerol + phosphocholine + H+
   note: natural substrates, generic
   ids: MetaCyc RXN-17750
-  (EC 3.1.4): [DNA]-nucleotide-3'-phosphoglycolate + H2O = [DNA]-3'-hydroxyl + 2-phosphoglycolate + H+
   note: natural substrates, nucleotide
   ids: MetaCyc RXN-20429
- N-acetylphosphatidylethanolamine-hydrolysing phospholipase D (EC 3.1.4.54): N-linoleoyl-phosphatidylethanolamine + H2O = linoleoyl ethanolamide + phosphatidate + H+
   note: natural substrates, generic
   ids: MetaCyc RXN-20518
- phospholipase D (EC 3.1.4.4): 1-acyl-2-arachidonoyl-phosphatidylcholine + H2O = 1-acyl-2-arachidonoyl-sn-glycerol 3-phosphate + choline + H+
   note: natural substrates, generic
   ids: MetaCyc RXN-20531
- phosphoinositide phospholipase C (EC 3.1.4.11): 1-stearoyl-2-arachidonoyl-sn-glycero-3-phospho-1D-myo-inositol 4,5-biphosphate + H2O = 1-stearoyl-2-arachidonoyl-sn-glycerol + D-myo-inositol (1,4,5)-trisphosphate + H+
   note: natural substrates
   ids: MetaCyc RXN-20538
- alkylglycerophosphoethanolamine phosphodiesterase (EC 3.1.4.39): 2-lyso-(N-acyl)ethanolamine plasmalogen + H2O = 1-O-(alk-1-enyl)-sn-3-phosphoglycerol + N-acylethanolamine + H+
   note: natural substrates, generic
   ids: MetaCyc RXN-20549
- N-acetylphosphatidylethanolamine-hydrolysing phospholipase D (EC 3.1.4.54): N-(acyl)ethanolamine plasmalogen + H2O = 2-acyl-1-Z-alk-1-enyl-sn-glycerol 3-phosphoate + N-acylethanolamine + H+
   note: natural substrates, generic
   ids: MetaCyc RXN-20550
- glycerophosphodiester phosphodiesterase (EC 3.1.4.46): sn-glycero-3-phospho-N-(acyl)ethanolamine + H2O = N-acylethanolamine + sn-glycerol 3-phosphate + H+
   note: natural substrates, generic
   ids: MetaCyc RXN-20557
-  (EC 3.1.4): [DNA]-nucleotide-3'-phosphoglycolaldehyde + H2O = [DNA]-3'-hydroxyl + glycolaldehyde phosphate + H+
   note: natural substrates, nucleotide
   ids: MetaCyc RXN-21304
-  (EC 3.1.4): DNA-3'-deoxyribose-5-phosphate + H2O = [DNA]-3'-hydroxyl + 2-deoxy-D-ribose 5-phosphate + H+
   note: natural substrates, nucleotide
   ids: MetaCyc RXN-21305
- glycerophosphodiester phosphodiesterase (EC 3.1.4.46): sn-glycero-3-phosphoglycerol + H2O = glycerol + sn-glycerol 3-phosphate
   note: natural substrates
   ids: BRENDA BS429398
- RNA 2',3'-cyclic 3'-phosphodiesterase (EC 3.1.4.58): (ribonucleotide)n-2',3'-cyclic phosphate + H2O = (ribonucleotide)n-2'-phosphate
   note: natural substrates
   ids: BRENDA BR52181
- glycerophosphodiester phosphodiesterase (EC 3.1.4.46): L-alpha-glycerophosphocholine + H2O = choline + sn-glycerol-3-phosphate
   note: natural substrates
   ids: BRENDA BS415660
- phospholipase D (EC 3.1.4.4): DNA + H2O = smaller DNA fragments
   note: natural substrates, nucleotide, protein
   ids: BRENDA BS93734
- N-acetylglucosamine-1-phosphodiester alpha-N-acetylglucosaminidase (EC 3.1.4.45): N-[6-O-(N-acetyl-alpha-D-glucosaminyl)phospho-alpha-D-mannosyl]-[alpha-L-iduronidase]-L-asparagine + H2O = N-acetyl-D-glucosamine + N-[6-phospho-alpha-D-mannosyl]-[alpha-L-iduronidase]-L-asparagine
   note: natural substrates, protein
   ids: BRENDA BS429180
- glycerophosphocholine phosphodiesterase (EC 3.1.4.2): glycero-3-phosphoethanolamine + H2O = sn-glycerol-3-phosphate + ethanolamine
   note: natural substrates
   ids: BRENDA BS390232
- phospholipase D (EC 3.1.4.4): phospholipid + alcohol = phospholipid + alcohol
   note: natural substrates, generic
   ids: BRENDA BS369744
- phospholipase D (EC 3.1.4.4): phospholipid + H2O = phosphatidic acid + alcohol
   note: natural substrates, generic
   ids: BRENDA BS369743
- glycosylphosphatidylinositol phospholipase D (EC 3.1.4.50): membrane form of variant-surface-glycoprotein + H2O = phosphatidic acid + variant-surface-glycoprotein inositol
   note: natural substrates, generic
   ids: BRENDA BS360983
- glycosylphosphatidylinositol phospholipase D (EC 3.1.4.50): phosphatidylinositol-glycan-anchored membrane form of acetylcholinesterase + H2O = soluble acetylcholinesterase + phosphatidic acid
   note: natural substrates, generic
   ids: BRENDA BS360984
- phospholipase C (EC 3.1.4.3): membrane form variant surface glycoproteins + H2O = soluble variant surface glycoprotein + sn-1,2-dimyristoylglycerol
   note: natural substrates
   ids: BRENDA BS93668
- sphingomyelin phosphodiesterase (EC 3.1.4.12): platelet-activating factor + H2O = 1-O-alkyl-2-acetyl-sn-glycerol + choline phosphate
   note: natural substrates, generic
   ids: BRENDA BS380726
- UDP-alpha-D-glucose glucohydrolase (EC 3.1.4.B4): UDP-alpha-D-glucose + H2O = UDP + D-glucose
   note: natural substrates
   ids: BRENDA BR51134
- alkylglycerophosphoethanolamine phosphodiesterase (EC 3.1.4.39): 1-O-alkyl-2-lyso-sn-glycero-3-phosphocholine + H2O = 1-O-alkyl-2-lyso-sn-glycero-3-phosphate + choline
   note: natural substrates, generic
   ids: BRENDA BS139801
- phosphodiesterase I (EC 3.1.4.1): [nucleotide]n + H2O = [nucleotide]m + nucleotide
   note: natural substrates, generic, nucleotide
   ids: BRENDA BR22650
- phosphodiesterase I (EC 3.1.4.1): diadenosine polyphosphate + H2O = AMP + adenosine polyphosphate-1
   note: natural substrates, generic, polymer
   ids: BRENDA BS364609
- [acyl-carrier-protein] phosphodiesterase (EC 3.1.4.14): acyl-carrier protein + H2O = 4'-phosphopantetheine + apoprotein
   note: natural substrates, protein
   ids: BRENDA BS369738
- sphingomyelin phosphodiesterase D (EC 3.1.4.41): N-lauroyl-D-erythro-sphingosylphosphorylcholine + H2O = lauroyl ceramide-1-phosphate + choline
   note: natural substrates, generic
   ids: BRENDA BS429317
- 3',5'-cyclic-nucleotide phosphodiesterase (EC 3.1.4.17): 2',3'-cAMP + H2O = adenosine monophosphate
   note: natural substrates
   ids: BRENDA BS165471